Caption: The signaling sub-network of E. sinensis. A: The 68 proteins in the 7 known pathways. B: Hippo signal transduction pathway. C: Jak-STAT signal transduction pathway.
Paper: The protein-protein interaction network of eyestalk, Y-organ and hepatopancreas in Chinese mitten crab Eriocheir sinensis. Tong Hao, et al. BMC Syst Biol. 2014;8:39-39. PMC3986667, F3
Pathway figure: Signaling sub-network of E
